3-Polyprenylcatechol (cpd17676) in ModelSEED biochemistry

formula C16H22O2, charge 0

Synonyms: 2-Polyprenyl-6-hydroxyphenol

KEGG C17551

Formed in:
- NADPH + O2 + H+ + 2-Polyprenylphenol <=> H2O + NADP + 3-Polyprenylcatechol (rxn14385)
Consumed in:
- S-Adenosyl-L-methionine + 3-Polyprenylcatechol <=> S-Adenosyl-homocysteine + H+ + 2-Polyprenyl-6-methoxyphenol (rxn14029, EC 2.1.1.-, 2.1.1.222)